PSMD10 (proteasome (prosome, macropain) 26S subunit, non-ATPase, 10)
Signalling relations curated in SPIKE. Organism: Homo sapiens.

- Member of: 26S proteosome (complex)
- Interacts with: PSMC6 (Y2H) [PMID 17145710, 17353931]; MAGEA4 (IP) [PMID 16189514]; CDK4 (IP) [PMID 16189514]; PSMC5 (Y2H) [PMID 17145710, 17353931]; PAAF1 (Y2H) [PMID 17145710, 17353931]; PSMC4 (IP) [PMID 16189514, 17353931]; PSMD1 (Y2H) [PMID 17145710, 17353931]; H2BC4 (IP) [PMID 17353931]; ELOVL1 (Y2H) [PMID 17145710, 17353931]; PSMC2 (Y2H) [PMID 17145710, 17353931]; PSMC1 (Y2H) [PMID 17145710, 17353931]; PSMC3 (Y2H) [PMID 17145710, 17353931]; PSMD3 (Y2H) [PMID 17145710, 17353931]; PSMD2 (Y2H) [PMID 17145710, 17353931]; PSMD4 (Y2H) [PMID 17145710, 17353931]; PSMD7 (Y2H) [PMID 17145710, 17353931]; PSMD11 (Y2H) [PMID 17145710, 17353931]; PSMD12 (Y2H) [PMID 17145710, 17353931]; H2BC5 (Y2H) [PMID 17145710]; PSMD6 (Y2H) [PMID 17145710, 17353931]; DOK2 (Y2H) [PMID 17145710, 17353931]; GRB2 (IP) [PMID 16189514]